A drug group

[Class]
Anti-inflammatory
DG01504  Nonsteroidal anti-inflammatory drug (NSAID)
DG01906  Anti-inflammatory drug, acetic acid derivatives
DG01899  Anti-inflammatory drug, indoleacetic acid derivative

This drug group is Indometacin.
KEGG drug group DG00241

[Members]
D00141  Indomethacin (USP); Indometacin (JP19/INN)  <JP/US>
D01565  Indometacin farnesil (JAN)  <JP>
D02110  Indomethacin sodium (USP); Indometacin sodium hydrate (JAN)  <JP>

[Comment]
ATC code: C01EB03 M01AB01 M02AA23 S01BC01
